Organism: Homo sapiens
Source: UniProt keyword, keyword

Members (48):
- DENR, DHX29, EIF1, EIF1AX, EIF1AY, EIF1B, EIF2A, EIF2B1, EIF2B2, EIF2B3, EIF2B4, EIF2B5, EIF2D, EIF2S1, EIF2S2, EIF2S3, EIF2S3B, EIF3A, EIF3B, EIF3C, EIF3CL, EIF3D, EIF3E, EIF3F, EIF3G, EIF3H, EIF3I, EIF3J, EIF3K, EIF3L, EIF3M, EIF4A1, EIF4A2, EIF4B, EIF4E, EIF4E1B, EIF4E2, EIF4E3, EIF4G1, EIF4G2, EIF4G3, EIF4H, EIF5, EIF5B, EIF6, MCTS1, MTIF2, MTIF3

Category: Initiation factor